Guyton Model: Kidney (CellML model)

Publication: PMID 4334846

This CellML model has not been validated. The equations in this file may contain errors and the output from the model may not conform to the results from the MODSIM program. Due to the differences between procedural code (in this case C-code) and declarative languages (CellML), some aspects of the original model were not able to be encapsulated by the CellML model (such as the damping of variables). Work is underway to fix these omissions and validate the CellML model. We also anticipate that many of these problems will be fixed when the CellML 1.0 models are combined in a CellML 1.1 format.
Arthur Guyton (1919-2003) was an American physiologist who became famous for his 1950s experiments in which he studied the physiology of cardiac output and its relationship with the peripheral circulation. The results of these experiments challenged the conventional wisdom that it was the heart itself that controlled cardiac output. Instead Guyton demonstrated that it was the need of the body tissues for oxygen which was the real regulator of cardiac output. The "Guyton Curves" describe the relationship between right atrial pressures and cardiac output, and they form a foundation for understanding the physiology of circulation.
The Guyton model of fluid, electrolyte, and circulatory regulation is an extensive mathematical model of human circulatory physiology, capable of simulating a variety of experimental conditions, and contains a number of linked subsystems relating to circulation and its neuroendocrine control.
This is a CellML translation of the Guyton model of the regulation of the circulatory system. The complete model consists of separate modules each of which characterise a separate physiological subsystems. The Circulation Dynamics is the primary system, to which other modules/blocks are connected. The other modules characterise the dynamics of the kidney, electrolytes and cell water, thirst and drinking, hormone regulation, autonomic regulation, cardiovascular system etc, and these feedback on the central circulation model. The CellML code in these modules is based on the C code from the programme C-MODSIM created by Dr Jean-Pierre Montani.
This particular CellML model describes the function of the kidney. This section is a highly simplified analysis of renal function, including analysis of blood flow through the kidney and of the formation of glomerular filtrate. Then the changes that occur in the filtrate as it passes through the tubules are calculated. However, only four substances are considered as they pass through the tubules: sodium, potassium, urea, and water. The control effects of angiotensin, aldosterone, antidiuretic hormone, and nervous signals are also presented.
There are several publications referring to the Guyton model. One of these papers is cited below:
Circulation: Overall Regulation, A.C. Guyton, T.G. Coleman, and H.J. Granger, 1972, Annual Review of Physiology , 34, 13-44. (A PDF version of the article are available to journal subscribers on the Annual Review of Physiology website.) PubMed ID: 4334846

Component kidney
  values: ADHMK = 1, AMK = 1.037, AMNA = 1, ANM = 0.987545, ANPX = 1, AUM = 1.00066, CKE = 4.44092, CNA = 142.035, HM1 = 0.400381, MYOGRS = 1, PA = 103.525, PAMKRN = 1, PPC = 29.9941, VTW = 39.8952
Component perfusion_pressure
  values: PAR1 = 103.525
  d(PAR1)/dtime = (100 + (PA - 100) * RCDFPC - PAR1) / RCDFDP
  PAR = {RAPRSP if RAPRSP > 0 and RFCDFT <= 0; PAR1 if RFCDFT > 0; otherwise PA - GBL}
Component renal_autoregulatory_feedback_factor
  values: RNAUG3 = 0
  RNAUG1T = (MDFLW - 1) * RNAUGN + 1
  RNAUG1 = {RNAULL if RNAUG1T < RNAULL; RNAUUL if RNAUG1T > RNAUUL; otherwise RNAUG1T}
  RNAUG2 = RNAUG1 - RNAUG3
  d(RNAUG3)/dtime = (RNAUG2 - 1) * RNAUAD
Component autonomic_effect_on_AAR
  AUMKT = (AUM - 1) * ARF + 1
  AUMK = {0.8 if AUMKT < 0.8; otherwise AUMKT}
Component angiotensin_effect_on_AAR
  ANMAR1 = (ANM - 1) * ANMAM + 1
  ANMAR = {ANMARL if ANMAR1 < ANMARL; otherwise ANMAR1}
Component AAR_calculation
  AAR1 = AARK * PAMKRN * AUMK * RNAUG2 * ANMAR * 40 * MYOGRS
Component atrial_natriuretic_peptide_effect_on_AAR
  AART = AAR1 - ANPX * ANPXAF + ANPXAF
  AAR = {AARLL if AART < AARLL; otherwise AART}
Component autonomic_effect_on_EAR
  AUMK2 = (AUMK - 1) * AUMK1 + 1
Component angiotensin_effect_on_EAR
  ANMER = (ANM - 1) * ANMEM + 1
Component effect_of_renal_autoregulatory_feedback_on_EAR
  RNAUG4 = (RNAUG2 - 1) * EFAFR + 1
Component EAR_calculation
  EAR1 = 43.333 * EARK * ANMER * RNAUG4 * MYOGRS * AUMK2
  EAR = {EARLL if EAR1 < EARLL; otherwise EAR1}
Component total_renal_resistance
  RR = AAR + EAR
Component normal_renal_blood_flow
  RFN = PAR / RR
Component actual_renal_blood_flow
  RBF = REK * RFN
Component glomular_colloid_osmotic_pressure
  EFAFPR1 = RFN * (1 - HM1) / (RFN * (1 - HM1) - GFN)
  EFAFPR = {1 if EFAFPR1 < 1; otherwise EFAFPR1}
  GLPC = {EFAFPR^1.35 * PPC * 0.98 if GLPCA > 0; otherwise PPC + 4}
Component glomular_pressure
  APD = AAR * RFN
  GLP = PAR - APD
Component glomular_filtration_rate
  values: GFN1 = 0.125006
  PFL = GLP - GLPC - PXTP
  d(GFN1)/dtime = (PFL * GFLC - GFN1) / GFNDMP
  GFN = {GFNLL if GFN1 < GFNLL; otherwise GFN1}
  GFR = GFN * REK
Component glomular_urea_concentration
  values: PLUR = 159.549
  d(PLUR)/dtime = URFORM - UROD
Component proximal_tubular_and_macula_densa_flow
  PTFL = GFN * 8
  MDFLWT = (PTFL - 1) * MDFL1 + 1
  MDFLW = {0 if MDFLWT < 0; otherwise MDFLWT}
Component renal_tissue_osmotic_pressure
  RTSPPC1 = GLPC * RTPPR - RTPPRS
  RTSPPC = {1 if RTSPPC1 < 1; otherwise RTSPPC1}
Component plasma_urea_concentration
  PLURC = PLUR / VTW
Component peritubular_capillary_pressure
  RCPRS = ((RFN - 1.2) * RFABX + 1.2) * RVRS
Component peritubular_capillary_reabsorption_factor
  RABSPR = GLPC + RTSPRS - RCPRS - RTSPPC
  RFAB1 = RABSPR * RABSC
  RFAB = RFAB1
  RFABD1 = (RFAB - 1) * RFABDM + 1
  RFABD = {0.0001 if RFABD1 < 0.0001; otherwise RFABD1}
Component distal_tubular_Na_delivery
  DTNAI = MDFLW * CNA * 0.0061619
Component Na_reabsorption_into_distal_tubules
  DTNARA1 = AMNA * RFABD * DTNAR / DIURET * ((ADHMK - 1) * AHMNAR + 1)
  DTNARA = {DTNARL if DTNARA1 < DTNARL; otherwise DTNARA1}
Component angiotensin_induced_Na_reabsorption_into_distal_tubules
  DTNANG1 = ((ANM - 1) * ANMNAM + 1) * 0.1
  DTNANG = {0 if DTNANG1 < 0; otherwise DTNANG1}
Component distal_tubular_K_delivery
  DTKI = DTNAI * CKE / CNA
Component effect_of_physical_forces_on_distal_K_reabsorption
  RFABK = (RFABD - 1) * RFABKM
Component effect_of_fluid_flow_on_distal_K_reabsorption
  MDFLK1 = (MDFLW - 1) * MDFLKM + 1
  MDFLK = {0.1 if MDFLK1 < 0.1; otherwise MDFLK1}
Component K_reabsorption_into_distal_tubules
  values: DTKA = 0.0367573
  d(DTKA)/dtime = KODN / VUDN * 0.0004518 - DTKA
Component K_secretion_from_distal_tubules
  ANMKE1 = (ANM - 1) * ANMKEM + 1
  ANMKE = {ANMKEL if ANMKE1 < ANMKEL; otherwise ANMKE1}
  DTKSC = (CKE / 4.4)^CKEEX * AMK * 0.08 * MDFLK / ANMKE
Component normal_Na_excretion
  NODN1 = DTNAI - DTNARA - DTNANG
  NODN = {1e-08 if NODN1 < 1e-08; otherwise NODN1}
Component normal_K_excretion
  KODN1 = DTKI + DTKSC - DTKA - RFABK
  KODN = {0 if KODN1 < 0; otherwise KODN1}
Component normal_urea_excretion
  DTURI = GFN^2 * PLURC * 3.84
Component normal_osmolar_and_water_excretion
  OSMOPN1 = DTURI + 2 * (NODN + KODN)
  OSMOPN = {0.6 if OSMOPN1 > 0.6; otherwise OSMOPN1}
Component normal_urine_volume
  OSMOP1T = OSMOPN1 - 0.6
  OSMOP1 = {0 if OSMOP1T < 0; otherwise OSMOP1T}
  VUDN = OSMOPN / (600 * ADHMK) + OSMOP1 / 360
Component actual_Na_excretion_rate
  NOD = NODN * REK
Component actual_K_excretion_rate
  KOD = KODN * REK
Component actual_urea_excretion_rate
  UROD = DTURI * REK
Component actual_urine_volume
  VUD = VUDN * REK
Component parameter_values
  values: GBL = 0, RAPRSP = 0, RFCDFT = 0, RCDFDP = 2000, RCDFPC = 0, RNAUGN = 0.6, RNAULL = 0.3, RNAUUL = 10, RNAGTC = 15, RNAUAD = 0, ARF = 0.5, ANMAM = 1.4, ANMARL = 0.86, AARK = 1, AARLL = 4, ANPXAF = 1.5, AUMK1 = 0.3, ANMEM = 1.6, EFAFR = 0, EARK = 1, EARLL = 24, REK = 1, GPPD = 1, GLPCA = 1, RFN = 1.22057, PXTP = 8, GFLC = 0.0208333, GFNLL = 0.001, GFNDMP = 3, URFORM = 0.24, MDFL1 = 10, RTPPR = 0.9, RTPPRS = 15.2, RTSPRS = 6, MDFLKM = 0.667, ANMKEM = 2, RVRS = 19.167, RFABX = 0.8, RABSC = 0.5, RFABDP = 1, RFABDM = 0.3, DTNAR = 0.675, DTNARL = 1e-06, DIURET = 1, AHMNAR = 0.3, ANMNAM = 1, RFABKM = 0.03, ANMKEL = 0.3, CKEEX = 4